One subsystem of OptFlux repository model iMG746, a genome-scale metabolic model of an organism that the file does not name: 14 reactions and 15 genes.

1. Nalpha beta alanyl L histidine hydrolase
   L-Carnosine + H2O <-> beta-Alanine + H + L-Histidine  (cytoplasm)
   Genes: Mbar_A3039

2. histidine decarboxylase, EC 4.1.1.22, 4.1.1.28
   H + L-Histidine -> CO2 + Histamine  (cytoplasm)
   Genes: Mbar_A2979

3. Histidyl tRNA synthetase, EC 6.1.1.21
   ATP + L-Histidine + tRNA-His -> AMP + L-Histidyl-tRNA-His + Diphosphate  (cytoplasm)
   Genes: Mbar_A3452

4. phosphoribosylpyrophosphate synthetase, EC 2.7.6.1
   ATP + alpha-D-Ribose-5-phosphate <-> AMP + H + 5-Phospho-alpha-D-ribose-1-diphosphate  (cytoplasm)
   Genes: Mbar_A0363

5. ATP phosphoribosyltransferase, EC 2.4.2.17
   ATP + 5-Phospho-alpha-D-ribose-1-diphosphate -> Diphosphate + 1-5-Phosphoribosyl-ATP  (cytoplasm)
   Genes: Mbar_A1312

6. phosphoribosyl ATP pyrophosphatase, EC 3.6.1.31
   H2O + 1-5-Phosphoribosyl-ATP -> H + Diphosphate + 1-5-Phosphoribosyl-AMP  (cytoplasm)
   Genes: Mbar_A2166

7. phosphoribosyl AMP cyclohydrolase, EC 3.5.4.19
   H2O + 1-5-Phosphoribosyl-AMP -> 1-5-Phosphoribosyl-5-5-phosphoribosylamino-methylideneaminoimidazole-4-carboxamide  (cytoplasm)
   Genes: Mbar_A3654

8. 1 5 phosphoribosyl 5 5 phosphoribosylamino methylideneamino imidazole 4 carboxamide isomerase irreversible
   1-5-Phosphoribosyl-5-5-phosphoribosylamino-methylideneaminoimidazole-4-carboxamide -> 5-5-phospho-1-deoxyribulos-1-ylamino-methylideneamino-1-5-phosphoribosyl-imidazole-4-carboxamide  (cytoplasm)
   Genes: Mbar_A1100 or Mbar_A1311

9. Imidazole glycerol 3 phosphate synthase, EC 2.4.2.-, 4.1.3.-, 4.3.2.
   L-Glutamine + 5-5-phospho-1-deoxyribulos-1-ylamino-methylideneamino-1-5-phosphoribosyl-imidazole-4-carboxamide -> 5-Amino-1-5-Phospho-D-ribosyl-imidazole-4-carboxamide + D-erythro-1-Imidazol-4-yl-glycerol-3-phosphate + L-Glutamate + H  (cytoplasm)
   Genes: Mbar_A1514 and Mbar_A3476

10. imidazoleglycerol phosphate dehydratase, EC 4.2.1.19
   D-erythro-1-Imidazol-4-yl-glycerol-3-phosphate -> H2O + 3-Imidazol-4-yl-2-oxopropyl-phosphate  (cytoplasm)
   Genes: Mbar_A1310

11. histidinol phosphate transaminase, EC 2.6.1.9
   L-Glutamate + 3-Imidazol-4-yl-2-oxopropyl-phosphate -> 2-Oxoglutarate + L-Histidinol-phosphate  (cytoplasm)
   Genes: Mbar_A0872

12. histidinol phosphatase, EC 3.1.3.15
   H2O + L-Histidinol-phosphate -> L-Histidinol + Phosphate  (cytoplasm)
   Genes: Mbar_A1310

13. histidinol dehydrogenase, EC 1.1.1.23
   H2O + L-Histidinol + 2 Nicotinamide-adenine-dinucleotide -> 3 H + L-Histidine + 2 Nicotinamide-adenine-dinucleotide--reduced  (cytoplasm)
   Genes: Mbar_A3507

14. ribose 5 phosphate isomerase, EC 5.3.1.6
   alpha-D-Ribose-5-phosphate <-> D-Ribulose-5-phosphate  (cytoplasm)
   Genes: Mbar_A3172

Genes: Mbar_A1312, Mbar_A2979, Mbar_A3507, Mbar_A1310, Mbar_A3452, Mbar_A0872, Mbar_A1514, Mbar_A3476, Mbar_A3039, Mbar_A3654, Mbar_A2166, Mbar_A1100, Mbar_A1311, Mbar_A0363, Mbar_A3172

Subsystem: Histidine Metabolism